Variant: COL9A2 mutation
KEGG variant 1298v1, Homo sapiens
Type: Loss of function
Gene: COL9A2  collagen alpha-2(IX) chain precursor

[Variations]
  mutations; OmimVar: 120260

[Networks]
  Cytoskeleton in muscle cells (nt06539)
  Integrin signaling (nt06548)

[Diseases]
  Multiple epiphyseal dysplasia (H00476)
  Stickler syndrome (H02072)

[References]
  Dennis EP et al. Multiple epiphyseal dysplasia and related disorders: Molecular genetics, disease mechanisms, and therapeutic avenues. Dev Dyn 250:345-359 (2021) doi:10.1002/dvdy.221
  Baker S et al. A loss of function mutation in the COL9A2 gene causes autosomal recessive Stickler syndrome. Am J Med Genet A 155A:1668-72 (2011) doi:10.1002/ajmg.a.34071
